# PC2 complex

Organism: Homo sapiens
Source: CORUM
Purification: molecular sieving; ion exchange chromatography
Reference: PMID 10882111

According to the authors, PC2 is a submodule of TRAP/SMCC. Several identical subunits appear in protein complexes like DRIP/ARC, CRSP, NAT, PC2, SMCC and Mediator, indicating that unique classes of transcription activators may share common sets or subsets of cofactors.

Subunits (12):
- MED31 (mediator complex subunit 31): Mediator of RNA polymerase II transcription subunit 31
- MED14 (mediator complex subunit 14): Mediator of RNA polymerase II transcription subunit 14
- MED21 (mediator complex subunit 21): Mediator of RNA polymerase II transcription subunit 21
- MED17 (mediator complex subunit 17): Mediator of RNA polymerase II transcription subunit 17
- MED24 (mediator complex subunit 24): Mediator of RNA polymerase II transcription subunit 24
- THRAP3 (thyroid hormone receptor associated protein 3): Thyroid hormone receptor-associated protein 3
- MED6 (mediator complex subunit 6): Mediator of RNA polymerase II transcription subunit 6
- MED7 (mediator complex subunit 7): Mediator of RNA polymerase II transcription subunit 7
- MED10 (mediator complex subunit 10): Mediator of RNA polymerase II transcription subunit 10
- MED16 (mediator complex subunit 16): Mediator of RNA polymerase II transcription subunit 16
- MED20 (mediator complex subunit 20): Mediator of RNA polymerase II transcription subunit 20
- MED27 (mediator complex subunit 27): Mediator of RNA polymerase II transcription subunit 27

Functions: protein binding; nucleus; positive regulation of DNA-templated transcription
